Organism: Xanthomonas campestris pv. campestris (strain ATCC 33913 / DSM 3586 / NCPPB 528 / LMG 568 / P 25)

Member: Bifunctional protein FolD, gene folD (XCC2185), UniProt Q8P8Q4, EC 1.5.1.5, 3.5.4.9
  (6R)-5,10-methylene-5,6,7,8-tetrahydrofolate + NADP(+) = (6R)-5,10-methenyltetrahydrofolate + NADPH [RHEA:22812]
  (6R)-5,10-methenyltetrahydrofolate + H2O = (6R)-10-formyltetrahydrofolate + H(+) [RHEA:23700]
  Function: Catalyzes the oxidation of 5,10-methylenetetrahydrofolate to 5,10-methenyltetrahydrofolate and then the hydrolysis of 5,10-methenyltetrahydrofolate to 10-formyltetrahydrofolate.
  Evidence for the pathway: by sequence model
Member: Serine hydroxymethyltransferase, gene glyA (XCC0690), UniProt Q8PCN4, EC 2.1.2.1
  (6R)-5,10-methylene-5,6,7,8-tetrahydrofolate + glycine + H2O = (6S)-5,6,7,8-tetrahydrofolate + L-serine [RHEA:15481]
  Cofactors: pyridoxal 5'-phosphate
  Location: Cytoplasm
  Evidence for the pathway: by sequence model

Pathway: tetrahydrofolate interconversion (one-carbon metabolism) in Xanthomonas campestris pv. campestris (strain ATCC 33913 / DSM 3586 / NCPPB 528 / LMG 568 / P 25).
